Text mining of the figure suggests these Homo sapiens genes: STS, PYCARD, NLRP3, IRF6, GSDMD, CASP1, CASP2, CASP4, CASP5, CASP6, CASP8, CASP9, CASP10, CASP12, CASP14, CASP3, CASP7, IL18, IL1A, IL1B

Caption: In canonical pathway, when a pathogen invades the host cell, ASC, NLRP3 and caspase 1 recruitment are triggered to form inflammasome, in which caspase 1 is activated. Activated caspase 1 directly cleaves GSDMD and the precursor cytokines pro-IL-1β and pro-IL-18, induces pyroptosis, and promotes the maturation of IL-1β and IL-18. Lysed GSDMD-NTs form pores in the cell membrane that mediate the release of cytoplasmic contents. The non-canonical pathway refers to caspase 4 or caspase 5 in human cells or caspase 11 in mouse cells that recognize LPS, and these inflammatory caspases directly cleave GSDMD and trigger pyroptosis
Paper: Cell death in tumor microenvironment: an insight for exploiting novel therapeutic approaches. Wenxin Wang, et al. Cell Death Discov. 2025;11(NA). PMC11894105, F4
Pathway figure: Molecular mechanisms of canonical and non-canonical pathways in pyroptosis
